Inflammatory mediators in hepatocellular carcinoma
Relationship between epithelial-to-mesenchymal transition and the inflammatory microenvironment of hepatocellular carcinoma. Long Yan, et al. J Exp Clin Cancer Res. 2018;37:203. PMC6114477, Fig. 4

Inflammatory mediators in the microenvironment of hepatocellular carcinoma. HIF-1α promotes vasculogenic mimicry (VM) and epithelial-to-mesenchymal transition (EMT) by upregulation of LOXL2. HIF-1β downregulates E-cadherin expression via the Notch signaling pathway, and interacts with numerous oncogene-encoded proteins including epidermal growth factor receptor (EGFR), c-Myc, K-Ras, even some lncRNAs, such as NEAT1, to promote EMT. CXCL1 participates in tumor promotion by stimulating mitochondrial metabolism and activating EMT. CXCL10 upregulates MMP-2 expression to participate in EMT; MMP-16 and MMP-9 are also key factors. cPLA2 plays an opposing role in TGF-β-induced signaling pathways by inhibiting Smad2/3 phosphorylation and promoting activation of PI3K/AKT/ERK signaling pathways to mediate EMT. PD-1/PD-L1 induces EMT via the PI3K/AKT and ERK/MEK signaling pathways, and upregulation of SREBP-1c

Text mining of the figure suggests these Homo sapiens genes: CXCL10, CXCL1, MMP2, PI3, SMAD2, LOXL2, MMP16, MMP9
